SBML model, repository KevinJChen/cellcollective: Differentiation of T lymphocytes (part 2 of 2)

Publication: PMID 23743337

There is a vast amount of molecular information regarding the differentiation of T lymphocytes, in particular regarding in vitro experimental treatments that modify their differentiation process. This publicly available information was used to infer the regulatory network that controls the differentiation of T lymphocytes into CD4+ and CD8+ cells. Hereby we present a network that consists of 50 nodes and 97 regulatory interactions, representing the main signaling circuits established among molecules and molecular complexes regulating the differentiation of T cells. The network was converted into a continuous dynamical system in the form of a set of coupled ordinary differential equations, and its dynamical behavior was studied. With the aid of numerical methods, nine fixed point attractors were found for the dynamical system. These attractors correspond to the activation patterns observed experimentally for the following cell types: CD4?CD8?, CD4+CD8+, CD4+ naive, Th1, Th2, Th17, Treg, CD8+ naive, and CTL. Furthermore, the model is able to describe the differentiation process from the precursor CD4?CD8? to any of the effector types due to a specific series of extracellular signals.

- STAT4: symbol S_34; in cytosol; initial 0; levels 0-1. Signal transducer and activator of transcription 4 [Homo sapiens(human)]
- IL2R: symbol S_35; in cytosol; initial 0; levels 0-1. Interleukin 2 receptor [Homo sapiens (human)]
- IRAK: symbol S_36; in cytosol; initial 0; levels 0-1. Interleukin-1 receptor-associated kinase 1 [Homo sapiens (human)]
- IL27R: symbol S_37; in cytosol; initial 0; levels 0-1. Interleukin 27 receptor, alpha [Homo sapiens(human)]
- Prf1: symbol S_38; in cytosol; initial 0; levels 0-1. Perforin 1 (pore forming protein) [Homo sapiens(human)]
- Tbet: symbol S_41; in cytosol; initial 0; levels 0-1. T-box expressed in T cells T-box 21 (TBX21) UniProt Accession ID: Q9UL17
- IFNBR: symbol S_42; in cytosol; initial 0; levels 0-1. Interferon (alpha, beta and omega) receptor 1 [Homo sapiens (human)]
- IL12R: symbol S_43; in cytosol; initial 0; levels 0-1. Interleukin 12 receptor, beta 1 [Homo sapiens(human)]
- IL4: symbol S_44; in cytosol; initial 0; levels 0-1. Interleukin 4 [Homo sapiens (human)]
- STAT3: symbol S_45; in cytosol; initial 0; levels 0-1. signal transducer and activator of transcription 3 (acute-phase response factor) (STAT3) UniProt Accession ID: P40763 Gene Name: STAT3 Gene ID: 6774 signal tra
- IL4R: symbol S_46; in cytosol; initial 0; levels 0-1. Interleukin 4 receptor [Homo sapiens (human)] UniProt ID: P24394
- RORgt: symbol S_47; in cytosol; initial 0; levels 0-1. RAR-related orphan receptor C [Homo sapiens (human)]
- IL6: symbol S_49; in cytosol; initial 0; levels 0-1. Interleukin 6 (interferon, beta 2) [Homo sapiens(human)]
- IL23R: symbol S_50; in cytosol; initial 0; levels 0-1. Interleukin 23receptor [Homo sapiens (human)]

Logical rules
- IL10R: level 1 if S_17 = 1; otherwise 0
   inputs: IL10 (activates)
   IL10 positively regulates Il10R [1, 2].
- Runx3: level 1 if S_19 = 1 or S_32 = 1 and not (S_14 = 1) or S_2 = 1 and not (S_16 = 1 or S_14 = 1); otherwise 0
   inputs: Runx3 (activates), CD4 (inhibits), CD8 (activates), STAT5 (activates), ThPOK (inhibits)
   RUNX3 positively regulates itself [1]. CD8 and STAT5 independently positively regulates RUNX3 [1, 7, 8, 9]. CD4 or ThPOK inhibit RUNX3 [1, 2, 3, 4, 5, 6].
- IL6R: level 1 if S_49 = 1; otherwise 0
   inputs: IL6 (activates)
   IL6 positively regulates IL64 [1, 2, 3].
- IL7R: level 1 if S_5 = 1 and not (S_3 = 1); otherwise 0
   inputs: TCR (inhibits), IL7 (activates)
   IL7 positively regulates IL7R [1, 2]. TCR negatively regulates IL7R [1, 3, 4].
- Gzmb: level 1 if S_13 = 1; otherwise 0
   inputs: Eomes (activates)
   Eomes positively regulates GZMB [1, 2].
- JAK1: level 1 if S_23 = 1; otherwise 0
   inputs: IFNgR (activates)
   IFNgr positively regulates JAK1 [1, 2, 3].
- GATA3: level 1 if S_10 = 1 and not (S_41 = 1 or S_25 = 1 or S_47 = 1) or S_15 = 1 and not (S_41 = 1 or S_25 = 1 or S_47 = 1); otherwise 0
   inputs: Foxp3 (inhibits), RORgt (inhibits), STAT6 (activates), Tbet (inhibits), GATA3 (activates)
   GATA3 is negatively regulated by Foxp3, RORgt, and Tbet [1, 2, 3, 4, 5, 6]. GATA3 is positively regulated by itself and STAT6 [1, 7, 8, 9].
- JAK3: level 1 if S_4 = 1; otherwise 0
   inputs: IL6R (activates)
   IL6R positively regulates JAK3 [1, 2].
- STAT1: level 1 if S_9 = 1 or S_37 = 1 or S_42 = 1; otherwise 0
   inputs: IFNBR (activates), JAK1 (activates), IL27R (activates)
   IFNBR, IL27R, and JAK1 independently positively regulates STAT1 [1, 2, 3, 4, 5].
- Eomes: level 1 if S_37 = 1 and S_2 = 1 or S_41 = 1 and S_2 = 1; otherwise 0
   inputs: Runx3 (activates), Tbet (activates), IL27R (activates)
   Eomes is independently positively regulated by IL27R, Runx3, or Tbet [1, 2, 3, 4, 5].
- CD4: level 1 if S_18 = 1 or S_16 = 1 or S_14 = 1 and not (S_2 = 1); otherwise 0
   inputs: Notch1 (activates), Runx3 (inhibits), CD4 (activates), ThPOK (activates)
   Cd4 is positively regulated by Notch1 [1,6,7]. Cd4 is positively regulates by ThPOK [1,6,7]. Cd4 positively regulates itself [1,2,3]. Runx3 negatively regulates cd4 [1,4,5].
- STAT6: level 1 if S_46 = 1; otherwise 0
   inputs: IL4R (activates)
   IL4R positively regulates STAT6 [1, 2].
- ThPOK: level 1 if S_14 = 1 and not (S_32 = 1) or S_41 = 1 and not (S_2 = 1) or S_25 = 1 or S_10 = 1 or S_3 = 1 or S_16 = 1 or S_47 = 1; otherwise 0
   inputs: Foxp3 (activates), TCR (activates), RORgt (activates), Runx3 (inhibits), CD4 (activates), Tbet (activates), GATA3 (activates), CD8 (inhibits), ThPOK (activates)
   ThPOK positively regulates itself [1, 7]. CD4 positively regulates ThPOK [1, 6]. GATA3 positively regulates ThPOK [1, 2, 3]. TCR positively regulates ThPOK [1, 4]. Tbet, Foxp3, and RORgt all independently and positively regulate ThPOK [1]. Runx3 negatively regulates ThPOK [1, 5]. CD8 negatively regulates ThPOK [1, 6].
- IL10: level 1 if S_10 = 1; otherwise 0
   inputs: GATA3 (activates)
   GATA3 positively regulates IL10 [1, 2].
- Notch1: level 1 if S_39 = 1; otherwise 0
   inputs: Dll1 (activates)
   Dll1 activates Notch1 [1, 2].
- STAT5: level 1 if S_35 = 1 and not (S_30 = 1) or S_6 = 1 and not (S_30 = 1); otherwise 0
   inputs: IL2R (activates), SOCS (inhibits), IL7R (activates)
   IL2R and IL7R independently activate STAT5 [1, 2, 3, 4, 5]. SOCS negatively regulates STAT5 [1, 2, 6].
- IL18R: level 1 if S_26 = 1 and not (S_15 = 1); otherwise 0
   inputs: STAT6 (inhibits), IL18 (activates)
   IL18 positively regulates IL18R [1, 2]. STAT6 negatively regulates IL18R [1, 3].
- TGFB: level 1 if S_25 = 1; otherwise 0
   inputs: Foxp3 (activates)
   Foxp3 positively regulates TGFB [1, 2].
- IFNgR: level 1 if S_27 = 1; otherwise 0
   inputs: IFNg (activates)
   IFNG positively regulates IFNGR [1, 2, 3].
- SMAD2: level 1 if S_33 = 1; otherwise 0
   inputs: TGFBR (activates)
   TGFBR positively regulates SMAD2 [1, 2, 3].
- Foxp3: level 1 if S_25 = 1 and not (S_41 = 1 or S_10 = 1 or S_47 = 1 or S_45 = 1) or S_24 = 1 and not (S_41 = 1 or S_10 = 1 or S_47 = 1 or S_45 = 1); otherwise 0
   inputs: Foxp3 (activates), RORgt (inhibits), Tbet (inhibits), GATA3 (inhibits), SMAD2 (activates), STAT3 (inhibits)
   Foxp3 is negatively regulated by GATa3, RORgt, STAT3, and Tbet [1, 2, 3, 4, 5]. Foxp3 is positively regulated by SMAD2 and Foxp3 itself [1, 6, 7, 8].
- IFNg: level 1 if S_41 = 1 and not (S_45 = 1) or S_13 = 1 and not (S_45 = 1) or S_36 = 1 and not (S_45 = 1) or S_34 = 1 and not (S_45 = 1); otherwise 0
   inputs: Eomes (activates), STAT4 (activates), Tbet (activates), IRAK (activates), STAT3 (inhibits)
   Eomes, IRAK, STAT4, and Tbet all independently positively regulates IFNG [1, 2, 3, 4, 5, 6, 7]. STAT3 negatively regulates IFNG [1, 8].
- NFAT: level 1 if S_3 = 1; otherwise 0
   inputs: TCR (activates)
   TCR positively regulates NFAT [1, 2].
- SOCS: level 1 if S_12 = 1 or S_41 = 1; otherwise 0
   inputs: Tbet (activates), STAT1 (activates)
   STAT1 and Tbet both positively and independently regulate SOCS [1, 2, 3, 4]
- IL17: level 1 if S_47 = 1; otherwise 0
   inputs: RORgt (activates)
   RORgt positively regulates IL17 [1, 2].
- CD8: level 1 if S_2 = 1 and not (S_3 = 1 or S_16 = 1) or S_18 = 1 and not (S_3 = 1 or S_16 = 1) or S_32 = 1 and not (S_3 = 1 or S_16 = 1); otherwise 0
   inputs: TCR (inhibits), Notch1 (activates), Runx3 (activates), CD8 (activates), ThPOK (inhibits)
   TCR or thPOK positively regulates CD8 [1, 2, 3, 4]. CD8 positively self-regulates [1, 8, 9]. Notch1 or Runx3 negatively regulate CD8 [1, 5, 6, 7].
- TGFBR: level 1 if S_22 = 1; otherwise 0
   inputs: TGFB (activates)
   TGFB activates TGFBR [1, 2].
- STAT4: level 1 if S_43 = 1 and not (S_10 = 1); otherwise 0
   inputs: IL12R (activates), GATA3 (inhibits)
   IL12R positively regulates STAT4 [1, 2]. GATA3 negatively regulates STAT4 [1, 3].
- IL2R: level 1 if S_40 = 1; otherwise 0
   inputs: IL2 (activates)
   IL2 positively regulates IL2R [1, 2, 3].
- IRAK: level 1 if S_20 = 1; otherwise 0
   inputs: IL18R (activates)
   IL18R positively regulates IRAK [1, 2].
- IL27R: level 1 if S_21 = 1; otherwise 0
   inputs: IL27 (activates)
   IL27 positively regulates IL27R [1, 2, 3].
- Prf1: level 1 if S_13 = 1; otherwise 0
   inputs: Eomes (activates)
   Eomes positively regulates Prf1 [1, 2, 3].
- Tbet: level 1 if S_41 = 1 and not (S_25 = 1 or S_10 = 1 or S_47 = 1) or S_12 = 1 and not (S_25 = 1 or S_10 = 1 or S_47 = 1); otherwise 0
   inputs: Foxp3 (inhibits), RORgt (inhibits), Tbet (activates), GATA3 (inhibits), STAT1 (activates)
   Tbet positively regulates itself [1, 7, 8]. STAT1 negatively regulates Tbet [1, 7, 8]. RORgt negatively regulates Tbet [1, 2, 3, 4, 5]. GATA3 negatively regulates Tbet [1, 2, 3, 4, 5]. Foxp3 negatively regulates Tbet [1, 2, 3, 4, 5].
- IFNBR: level 1 if S_7 = 1; otherwise 0
   inputs: IFNB (activates)
   IFN-B positively regulates IFN-BR [1, 2].
- IL12R: level 1 if S_48 = 1 and not (S_15 = 1); otherwise 0
   inputs: STAT6 (inhibits), IL12 (activates)
   Il12 positively regulates IL12R [1, 2]. STAT6 negatively regulates IL12R [1, 3].
- IL4: level 1 if S_10 = 1 and not (S_12 = 1); otherwise 0
   inputs: GATA3 (activates), STAT1 (inhibits)
   STAT1 negatively regulates IL4 [1, 3]. GATA3 positively regulates IL4 [1, 2].
- STAT3: level 1 if S_50 = 1 or S_1 = 1 or S_11 = 1; otherwise 0
   inputs: IL23R (activates), IL10R (activates), JAK3 (activates)
   IL10R positively regulates STAT3 [1, 2, 3]. IL23R positively regulates STAT3 [1, 2, 3]. JAK3 positively regulates STAT3 [1, 4].
- IL4R: level 1 if S_44 = 1 and not (S_30 = 1); otherwise 0
   inputs: IL4 (activates), SOCS (inhibits)
   SOCS1 negatively regulates IL4R [1, 4]. IL4 positively regulates IL4R [1, 2, 3].
- RORgt: level 1 if S_47 = 1 and not (S_41 = 1 or S_25 = 1 or S_10 = 1) or S_24 = 1 and S_45 = 1; otherwise 0
   inputs: RORgt (activates), Foxp3 (inhibits), Tbet (inhibits), GATA3 (inhibits), SMAD2 (activates), STAT3 (activates)
   Foxp3, GATA3, Tbet independently negatively regulate RORGT [1, 2, 3, 4, 5]. SMAD2, STAT3, and RORgt itself all independently positively regulates RORGT [1, 6, 7, 8].
- IL6: level 1 if S_47 = 1; otherwise 0
   inputs: RORgt (activates)
   RORgt positively regulates il6 [1, 2].
- IL23R: level 1 if S_29 = 1; otherwise 0
   inputs: IL23 (activates)
   IL23 positively regulates IL23R [1, 2, 3].